Fgf15 (MGI:MGI:1096383)
GO-CAM causal activity model. Organism: Mus musculus.

Annotated activities:
- Fgf15 has fibroblast growth factor receptor binding [sequence orthology: GO_REF:0000008]
- Fgf15 acts causally upstream of or within heart development (results in development of outflow tract) [mutant phenotype: PMID 15789410]
- Fgf15 acts causally upstream of or within negative regulation of bile acid biosynthetic process [genetic interaction: PMID 23747249]
- Fgf15 acts causally upstream of or within fibroblast growth factor receptor signaling pathway [sequence orthology: GO_REF:0000008]
- Fgf15 acts causally upstream of or within response to bacterium [expression pattern: PMID 23012479]
- Fgf15 acts causally upstream of or within positive regulation of cell population proliferation [sequence orthology: GO_REF:0000008]
- Fgf15 acts causally upstream of or within neural crest cell migration (occurs in outflow tract; results in movement of migratory neural crest cell) [mutant phenotype: PMID 15789410]
- Fgf15 has protein binding; input Malrd1 [physical interaction: PMID 23747249]